pyrimidine deoxyribonucleotides dephosphorylation

Organisms with evidence: Mus musculus, Escherichia coli str. K-12 substr. MG1655, Campylobacter jejuni subsp. jejuni NCTC 11168 = ATCC 700819, Arabidopsis thaliana, Homo sapiens
Source: MetaCyc

Reactions in order:
1. dCTP + H2O => H+ + dCMP + diphosphate (EC 3.6.1.9, 3.6.1.12, 3.6.1.65; DCTP-PYROPHOSPHATASE-RXN)
   enzyme: dCTP diphosphatase [Mus musculus], encoded by Dctpp1 (Q9QY93)
   enzyme: dCTP pyrophosphohydrolase [Escherichia coli], encoded by nudI (b2251); located in cytosol
2. dUTP + H2O => H+ + dUMP + diphosphate (EC 3.6.1.23, 3.6.1.9; DUTP-PYROP-RXN)
   enzyme: dUTP diphosphatase [Campylobacter jejuni], encoded by dut (Q0P8G4); cofactors: Mg2+; inhibited by 2'-deoxyuridine 5'-α,β-imido-diphosphate, dUMP
   enzyme: dUTP diphosphatase [Arabidopsis thaliana], encoded by DUT (At3g46940); cofactors: Mg2+
   enzyme: dUTP diphosphatase [Escherichia coli], encoded by dut (b3640); cofactors: Mg2+; inhibited by EGTA, dUDP (competitive), o-phenanthroline, EDTA, 2'-deoxyuridine 5'-α,β-imido-diphosphate (competitive); located in cytosol
   enzyme: dUTP pyrophosphohydrolase [Escherichia coli], encoded by nudI (b2251); located in cytosol
   enzyme: deoxyuridine 5'-triphosphate nucleotidohydrolase [Homo sapiens], encoded by DUT (P33316); cofactors: Mg2+; located in mitochondrion, nucleus
3. 5-hydroxy-CTP + H2O => 5-hydroxy-CMP + diphosphate + H+ (EC 3.6.1.-; RXN-14188)
   enzyme: 5-hydroxy-CTP diphosphohydrolase [Escherichia coli], encoded by nudG (b1759); located in cytosol

Genes (5): Dctpp1, nudI, dut, DUT, nudG

Identifier: PWY-7206
Pathway class: Metabolic Clusters; Pyrimidine Deoxyribonucleoside Degradation
Expected taxonomic range: Archaea; Bacteria; Metazoa; Viridiplantae
